Organism: Homo sapiens
Cofactors: Heme
EC: 1.14.13.194; 1.14.13.-; 1.14.13.30

## Reactions catalysed
Leukotriene B4 + NADPH + Oxygen => 20-Hydroxy-leukotriene B4 + NADP + Water

## Function
Cytochromes P450 are a group of heme-thiolate monooxygenases. In liver microsomes, this enzyme is involved in an NADPH-dependent electron transport pathway. It oxidizes a variety of structurally unrelated compounds, including steroids, fatty acids, and xenobiotics.

Enzyme or complex: Leukotriene-B(4) omega-hydroxylase 1 (CYP4F2, UniProt P78329)